ZDB-PUB-200910-5 kl Drer
GO-CAM causal activity model. Organism: Danio rerio.

Activities:
1. activity of kl [PMID 32899868]
   is causally upstream of or within embryonic cleavage [PMID 32899868]

Gene products: kl